EC 5.5.1.19: lycopene beta-cyclase (BRENDA) (part 2 of 2)
Reaction: carotenoid psi-end group = carotenoid beta-end group

Mohan, V.; Pandey, A.; Sreelakshmi, Y.; Sharma, R. Neofunctionalization of chromoplast specific lycopene beta cyclase gene (CYC-B) in tomato clade (2016), PLoS ONE, 11, e0153333 .
Organisms: Solanum cheesmaniae, Solanum chilense, Solanum habrochaites, Solanum neorickii, Solanum pennellii, Solanum pimpinellifolium, Solanum lycopersicum
Protein: variety Arka Vikas [Solanum lycopersicum]
Natural substrates and products: lycopene -> beta-carotene [Solanum lycopersicum, Solanum habrochaites, Solanum pimpinellifolium, Solanum pennellii, Solanum chilense, Solanum cheesmaniae, Solanum neorickii]
Localisation: chromoplast [Solanum lycopersicum, Solanum habrochaites, Solanum pimpinellifolium, Solanum pennellii, Solanum chilense, Solanum cheesmaniae, Solanum neorickii]
Names used: chromoplast-specific lycopene beta cyclase [Solanum lycopersicum, Solanum habrochaites, Solanum pimpinellifolium, Solanum pennellii, Solanum chilense, Solanum cheesmaniae, Solanum neorickii]; CYC-B [Solanum lycopersicum, Solanum habrochaites, Solanum pimpinellifolium, Solanum pennellii, Solanum chilense, Solanum cheesmaniae, Solanum neorickii]; lycopene beta cyclase [Solanum lycopersicum, Solanum habrochaites, Solanum pimpinellifolium, Solanum pennellii, Solanum chilense, Solanum cheesmaniae, Solanum neorickii]

Kildegaard, K.R.; Adiego-Perez, B.; Domenech Belda, D.; Khangura, J.K.; Holkenbrink, C.; Borodina, I. Engineering of Yarrowia lipolytica for production of astaxanthin (2017), Synth. Syst. Biotechnol., 2, 287-294 .
Organisms: Phaffia rhodozyma
Protein: crtYB (Q7Z859)
Application: nutrition (engineering of Yarrowia lipolytica for de novo production of the food and feed additive astaxanthin by fermentation. The astaxanthin-producing Yarrowia lipolytica shows great promise for employment in biological astaxanthin production. The genes for beta-carotene biosynthesis: bi-functional phytoene synthase/lycopene cyclase (crtYB) and phytoene desaturase (crtI) from Xanthophyllomyces dendrorhousa are introduced. The activities of 3-hydroxy-3-methylglutaryl-coenzyme A reductase (HMG1) and geranylgeranyl diphosphate synthase (GGS1/crtE) in the best producing strain are optimized. Downregulation of the competing squalene synthase SQS1 increases the beta-carotene titer. Then a beta-carotene ketolase (crtW) from Paracoccus sp. N81106 and hydroxylase (crtZ) from Pantoea ananatis are introduced to convert beta-carotene into astaxanthin. The constructed strain accumulates 10.4 mg/l of astaxanthin but also accumulates astaxanthin biosynthesis intermediates, 5.7 mg/l canthaxanthin, and 35.3 mg/l echinenone. The copy numbers of crtZ and crtW are optimized to obtain 3.5 mg/g dry cell weight (54.6 mg/l) of astaxanthin in a microtiter plate cultivation)
Names used: crtYB; phytoene synthase/lycopene cyclase

Ralley, L.; Schuch, W.; Fraser, P.D.; Bramley, P.M. Genetic modification of tomato with the tobacco lycopene beta-cyclase gene produces high beta-carotene and lycopene fruit (2016), Z. Naturforsch. C, 71, 295-301 .
Organisms: Nicotiana tabacum
Natural substrates and products: lycopene -> alpha-carotene + beta-carotene
Function: physiological function (transgenic tomato lines show increased levels of beta-carotene in ripe fruit and tolerance to 2-(4-chlorophenylthio)triethylamine)
Cloning: expressed in fruits of Solanum lycopersicum cultivar Ailsa Craig
Names used: LCYb

Khan, M.Z.; Takemura, M.; Maoka, T.; Otani, M.; Misawa, N. Carotenoid analysis of sweetpotato Ipomoea batatas and functional identification of its lycopene beta- and epsilon-cyclase genes (2016), Z. Naturforsch. C, 71, 313-322 .
Organisms: Ipomoea batatas
Protein: A0A1L7NW73, A0A1L7NW83, A0A1L7NW92 (A0A1L7NW73: cultivar White Star; A0A1L7NW83: cultivar White Star; A0A1L7NW92: cultivar W71)
Natural substrates and products: delta-carotene -> alpha-carotene; lycopene -> beta-carotene
Source tissue: leaf; tuber
Cloning: expressed in Escherichia coli
Names used: LCYb1; LCYB2; LCYb3 (isoform); LCYb4 (isoform)

Yang, Y.; Zhang, J.; Zhang, H.; Zhang, S.; Jia, H.; Cui, H. Effects of overexpression lycopene beta-cyclase gene on carotenoids metabolism and aroma compounds in tobacco (2016), Zhongguo Yan Cao Xue Bao, 22, 94-100 .
Organisms: Nicotiana tabacum
Protein: LcyB (A0A067YF54) (variety K326)
Subunits: x * 56066, calculated from amino acid sequence
pI: calculated from amino acid sequence 7
Names used: LCY-B